UDP-N-acetyl-D-galactosamine biosynthesis III

Organisms with evidence: Arabidopsis thaliana, Escherichia coli str. K-12 substr. MG1655, Saccharomyces cerevisiae, Spinacia oleracea, Bifidobacterium bifidum, Sulfurisphaera tokodaii, Limosilactobacillus fermentum, Lactococcus lactis, Homo sapiens, Mycoplasmoides pneumoniae M129, Giardia duodenalis, Pyrococcus furiosus, Thermotoga maritima, Mycobacterium tuberculosis H37Rv, Campylobacter jejuni subsp. jejuni NCTC 11168 = ATCC 700819, Candida albicans, Rattus norvegicus, Drosophila melanogaster
Source: MetaCyc

Identifier: PWY-8013
Pathway class: UDP-N-acetyl-D-galactosamine Biosynthesis
Expected taxonomic range: Crenarchaeota
Key reactions: D-glucosamine 6-phosphate 4-epimerase

Steps:
1. α-D-glucose 6-phosphate <=> β-D-fructofuranose 6-phosphate (EC 5.3.1.9; PGLUCISOM-RXN)
   enzyme: phosphoglucose isomerase [Arabidopsis thaliana], encoded by PGI1 (At4g24620); located in plastid
   enzyme: glucose-6-phosphate isomerase [Escherichia coli], encoded by pgi (b4025); inhibited by phosphoenolpyruvate (competitive), D-gluconate 6-phosphate; located in cytosol
   enzyme: phosphohexose isomerase, gene not recorded; inhibited by Hg2+, Ni2+, Sr2+, Zn2+, Cd2+, D-gluconate 6-phosphate (competitive), D-ribulose 5-phosphate (competitive), D-ribose 5-phosphate (competitive)
   enzyme: glucose-6-phosphate isomerase [Saccharomyces cerevisiae], encoded by PGI1 (YBR196C)
   enzyme: glucose-6-phosphate isomerase, gene not recorded (protein cytosolic glucose-6-phosphate isomerase)
   enzyme: glucose-6-phosphate isomerase [Spinacia oleracea], encoded by GPIS; located in cytoplasm
   enzyme: glucose-6-phosphate isomerase [Bifidobacterium bifidum], encoded by pgi
   enzyme: glucose-6-phosphate isomerase [Sulfolobus tokodaii], encoded by ST0242 (STK_02420)
   enzyme: glucose-6-phosphate isomerase [Lactobacillus fermentum], encoded by fruI (Q83XM3)
   enzyme: glucose-6-phosphate isomerase [Lactococcus lactis], encoded by pgi (LL2168)
   enzyme: glucose-6-phosphate isomerase [Homo sapiens], encoded by GPI (P06744)
   enzyme: glucose-6-phosphate isomerase [Mycoplasma pneumoniae], encoded by pgi (MPN_250); located in cytosol
   enzyme: glucose-6-phosphate isomerase [Giardia intestinalis], encoded by GL50803_9115 (E2RTY6)
   enzyme: glucose-6-phosphate isomerase [Pyrococcus furiosus], encoded by pgiA (PF0196)
   enzyme: glucose-6-phosphate isomerase [Thermotoga maritima], encoded by pgi (TM_1385)
   enzyme: glucose-6-phosphate isomerase [Mycobacterium tuberculosis], encoded by pgi (Rv0946c); located in inner membrane (sensu Actinobacteria), cytosol
2. L-glutamine + β-D-fructofuranose 6-phosphate <=> L-glutamate + D-glucosamine 6-phosphate (EC 2.6.1.16; L-GLN-FRUCT-6-P-AMINOTRANS-RXN)
   enzyme: L-glutamine—D-fructose-6-phosphate aminotransferase [Escherichia coli], encoded by glmS (b3729); inhibited by N-iodoacetylglucosamine 6-phosphate (irreversible), L-glutamate (competitive), 2-deoxy-2-amino glucitol-6-phosphate (competitive), 6-diazo-5-oxo-L-norleucine (competitive), pyridoxal 5'-phosphate (competitive), diethylpyrocarbonate, iodoacetamide (irreversible), pyridoxal 5'-phosphate, glutarate semialdehyde (irreversible), N3-(4-methoxyfumaroyl)-L-2,3-diaminopropanoate (competitive), L-glutamate-5-semialdehyde (competitive), N-3-fumaroyl-L-2,3-diaminopropanoate (competitive); located in cytosol
   enzyme: D-glucosamine-6-phosphate synthase [Campylobacter jejuni], encoded by ptmF (Q0P8S8) + ptmA (Q0P8S6)
   enzyme: glucosamine:fructose-6-phosphate aminotransferase, gene not recorded
   enzyme: glucosamine-6-phosphate synthase [Candida albicans], encoded by GFA1 (CAALFM_C302280CA); inhibited by UDP-N-acetyl-α-D-glucosamine (noncompetitive)
   enzyme: glutamine:fructose-6-phosphate amidotransferase [Rattus norvegicus], encoded by Gfpt1 (P82808); inhibited by UDP-N-acetyl-α-D-glucosamine (competitive), 5,5'-dithio-bis-2-nitrobenzoate, 4,4'-dithiodipyridine (competitive), 6-diazo-5-oxo-L-norleucine (competitive)
   enzyme: glutamine—fructose-6-phosphate transaminase [Sulfolobus tokodaii], encoded by glmS (STK_21860)
   enzyme: glucosamine-fructose-6-phosphate aminotransferase [Drosophila melanogaster], encoded by Gfat1 (Q9Y093); inhibited by UDP-N-acetyl-α-D-glucosamine
   enzyme: glutamine:fructose-6-phosphate amidotransferase [Homo sapiens], encoded by GFPT1 (Q06210); inhibited by GMP, UDP-N-acetyl-D-galactosamine, CMP, dTMP, UMP, N-acetyl-D-glucosamine 6-phosphate, UDP-N-acetyl-α-D-glucosamine (competitive), AMP, D-glucosamine 6-phosphate (competitive)
   enzyme: L-glutamine-D-fructose-6-phosphate aminotransferase [Arabidopsis thaliana], encoded by GFAT
3. D-glucosamine 6-phosphate <=> D-galactosamine 6-phosphate (EC 5.1.3.42; RXN-19878)
   enzyme: D-glucosamine 6-phosphate 4-epimerase [Sulfolobus tokodaii], encoded by ST2245 (STK_22450)
4. D-galactosamine 6-phosphate <=> α-D-galactosamine-1-phosphate (EC 5.4.2.13; RXN-19879)
   enzyme: phosphogalactosamine mutase [Sulfolobus tokodaii], encoded by ST0242 (STK_02420)
5. acetyl-CoA + α-D-galactosamine-1-phosphate => N-acetyl-α-D-galactosamine 1-phosphate + coenzyme A + H+ (EC 2.3.1.276; RXN-19880)
   enzyme: galactosamine-1-phosphate N-acetyltransferase [Sulfolobus tokodaii], encoded by ST0452 (STK_04520)
6. UTP + N-acetyl-α-D-galactosamine 1-phosphate + H+ => diphosphate + UDP-N-acetyl-α-D-galactosamine (EC 2.7.7.83; RXN-13760)
   enzyme: UDP-N-acetylgalactosamine diphosphorylase [Sulfolobus tokodaii], encoded by ST0452 (STK_04520); cofactors: Mg2+

Genes (18): PGI1, pgi, GPIS, ST0242, fruI, GPI, GL50803_9115, pgiA, glmS, ptmF, ptmA, GFA1, Gfpt1, Gfat1, GFPT1, GFAT, ST2245, ST0452
